Methionine-R-sulfoxide reductase B3, mitochondrial (gene MSRB3, UniProt Q8BU85, HMDBP13678); also called MsrB3

Organism: Mus musculus
EC: 1.8.4.12, 1.8.4.14
Specific function: Catalyzes the reduction of free and protein-bound methionine sulfoxide to methionine.
Domains: SelR (PF01641)

Gene Ontology
Biological process: protein repair; response to oxidative stress
Cellular component: mitochondrion; endoplasmic reticulum; cytoplasm
Molecular function: L-methionine-(R)-S-oxide reductase activity; peptide-methionine (R)-S-oxide reductase activity; zinc ion binding

References
PMID 15489334, PMID 16141072, PMID 21183079, PMID 19468303, PMID 23806337, PMID 15249228, PMID 21185009